Causal activity model. Organism: Homo sapiens.

1. G protein-coupled receptor activity, enabled by ADGRG3 [PMID 33408414]
   input: GNAO1 [PMID 33408414]
   occurs in: plasma membrane [PMID 22575658]
   part of: adenylate cyclase-inhibiting G protein-coupled receptor signaling pathway [PMID 33408414]
   small-molecule activator (+): cortisol
   directly positively regulates (+) step 2 (GNAO1 G protein activity) [PMID 29925951]

2. G protein activity, enabled by GNAO1 [GO_REF:0000024]
   occurs in: cytoplasmic side of plasma membrane [PMID 33408414]
   part of: adenylate cyclase-inhibiting G protein-coupled receptor signaling pathway [PMID 33408414]
   directly negatively regulates (-) step 3 (ADCY6 adenylate cyclase activity)

3. adenylate cyclase activity, enabled by ADCY6 [PMID 17916776, PMID 23842570]
   output: 3',5'-cyclic AMP [PMID 17916776, PMID 23842570]
   part of: adenylate cyclase-inhibiting serotonin receptor signaling pathway [GO_REF:0000024]

Gene products: ADCY6, ADGRG3, GNAO1

Model: ADGRG3-mediated signaling via G-alpha-o (inhibitory), inhibiting adenylate cyclase following activation by cortisol (Human).